Curated chemical-gene interactions, Comparative Toxicogenomics Database
Organism: Homo sapiens

Interactions in context:
- SSTR2 protein binds to and results in increased uptake of the compound (PMID 22056254)

Compound: 64Cu-CB-TE2A-sst2-ANT (MeSH C573098)
